Mir652 (MGI:MGI:3624350)
Organism: Mus musculus
Type: Gene Ontology causal activity model

Annotated activities:
- Mir652 acts causally upstream of or within long-term synaptic potentiation [PMID 25858512]
- Mir652 acts causally upstream of or within cellular response to leukemia inhibitory factor [PMID 20439489]
- Mir652 acts causally upstream of or within sensory perception of sound [PMID 23646144]
- Mir652 acts causally upstream of or within cellular response to mechanical stimulus [PMID 25959411]
Other statements:
- Mir652 (part of RISC complex) [PMID 23185045]